Organism: Homo sapiens

Subunits
Vascular endothelial growth factor receptor 3 (FLT4, UniProt P35916), EC 2.7.10.1. Receptor for VEGFC. Has a tyrosine-protein kinase activity
Neuropilin-2 (NRP2, UniProt O60462). High affinity receptor for semaphorins 3C, 3F, VEGF-165 and VEGF-145 isoforms of VEGF, and the PLGF-2 isoform of PGF.

Enzyme or complex: NRP2-VEGFR3 complex